2,3,4,5-tetrahydroxy-6-oxo-hexanamide (cpd26269) in ModelSEED biochemistry

formula C6H11NO6, charge 0, mass 193.0; SMILES NC(=O)[C@H]1O[C@@H](O)[C@H](O)[C@@H](O)[C@@H]1O; InChIKey VOIFKEWOFUNPBN-QIUUJYRFSA-N

Synonyms: D-Glucuronic acid amide; D-glucuronic amide; Glucuronamide; Guronamin; glucuronamide

MetaCyc CPD0-1656

Formed in:
- 2,3,4,5-tetrahydroxy-6-oxo-hexanamide [inside] <=> 2,3,4,5-tetrahydroxy-6-oxo-hexanamide [outside] (rxn39134)